Graphical overview of the molecular mechanisms by which curcumin exerts its anti-cancer effect within MDSCs, using in vivo and in vitro assays
Targeting inflammation in cancer therapy: from mechanistic insights to emerging therapeutic approaches. Saad Bakrim, et al. J Transl Med. 2025;23(NA). PMC12107871, F7

Graphical overview of the molecular mechanisms by which curcumin exerts its anti-cancer effect within MDSCs, using in vivo and in vitro assays. iNOS, COX-2, CCR7 and pro-inflammatory cytokines such as IL-1β and TNF-α are among the distinctive molecules expressed by M1 macrophages, whereas M2 macrophages express arginase-1, YM-1, TGF-β, MMPs and dectin-1. In MDSCs, curcumin downregulated YM-1 expression while upregulating iNOS and COX-2 expression. Therefore, one possible pathway for the anti-cancer activities of curcumin is the polarization of MDSCs into an M1 phenotype. The polarization of MDSCs towards an M1-like phenotype may have been caused, in part, by the inhibition of the Stat3 pathway by curcumin. Furthermore, NF-κB and STAT3 signaling pathways in MDSCs are inhibited by curcumin, which also reduces IL-6 production. This prevents tumor formation and the IL-6/Stat3 pathway in cancer cells. Curcumin reduces tumor growth, prevents cancer cells from interacting with MDSCs, induces MDSC differentiation, and suppresses MDSC activation. According to these findings, curcumin inhibits carcinogenesis by a novel pathway, and targeting MDSCs could be a useful approach for cancer treatment and prevention. Abbreviations: MDSCs, myeloid-derived suppressor cells; MMPs, matrix metalloproteinases; STAT3, signal transducer and activator of transcription 3; TNF-α, receptor-associated factor-α; IL, interleukin; iNOS, inducible nitric oxygen synthase; TAM, tumor-associated macrophage; M1, macrophage 1; M2, macrophage 2; TGF-β, transforming growth factor-β; NF-KB, nuclear factor-kappa B; COX-2, cyclooxygenase-2
